Pathway: lipid IV(A) biosynthesis
Organism: Nitrobacter hamburgensis (strain DSM 10229 / NCIMB 13809 / X14)

Class: Glycolipid biosynthesis

Sub-pathway: lipid IV(A) from (3R)-3-hydroxytetradecanoyl-[acyl-carrier-protein] and UDP-N-acetyl-alpha-D-glucosamine
Step 6 of 6: Tetraacyldisaccharide 4'-kinase, gene lpxK (Nham_3177), UniProt Q1QIN5, EC 2.7.1.130
  a lipid A disaccharide + ATP = a lipid IVA + ADP + H(+) [RHEA:67840]
  Evidence for the pathway: by sequence model
